Glycerol degradation via glycerol kinase pathway in Polaromonas naphthalenivorans (strain CJ2)

Class: Polyol metabolism

Sub-pathway: sn-glycerol 3-phosphate from glycerol
Step 1 of 1: Glycerol kinase, gene glpK (Pnap_0328), UniProt A1VJ23, EC 2.7.1.30
  glycerol + ATP = sn-glycerol 3-phosphate + ADP + H(+) [RHEA:21644]
  Regulation: Inhibited by fructose 1,6-bisphosphate (FBP).
  Function: Key enzyme in the regulation of glycerol uptake and metabolism. Catalyzes the phosphorylation of glycerol to yield sn-glycerol 3-phosphate.
  Evidence for the pathway: by sequence model
